Text mining of the figure suggests these Homo sapiens genes: AKT1, IGF1, MTOR, SMAD4, SMAD3, SMAD2, AMBRA1
Text mining of the figure suggests these Mus musculus genes: Akt1, Mtor, Smad4, Smad3, Smad2, Ambra1

Caption: IGF-1 promotes protein synthesis through the PI3K/Akt1/mTOR pathway. Activation of Akt1 phosphorylates transcription factor FoxO and thus promotes its export from the nucleus to the cytoplasm. However, in the absence of IGF-1, FoxO is translocated to the nucleus and promotes the transcription of genes that are involved in protein degradation. Similarly, myostatin promotes FoxO- and Smad-2/3/2 dependent pathways and leads to protein degradation. Both MuRF1 and MAFbx1 are ubiquitin E3 ligases that facilitate the transfer of ubiquitin to protein. The polyubiquitinated protein is shuttled to the proteasome for degradation. In the autophagy-lysosome pathway, the assembly of the VPS15/VPS34/ambra1/beclin1/barkor complex triggers the formation of autophagosomes, where the damaged organelles are isolated and to which LC3 is recruited. The autophagosomes then fuses with lysosomes for degradation.
Paper: Skeletal muscle (dys)function in heart failure with preserved ejection fraction. Eng Leng Saw, et al. Curr Opin Cardiol. ;36(2):219-226. PMC7895420, F1
Pathway figure: Molecular pathways control protein synthesis and degradation in skeletal myocytes
